pre-mycofactocin synthase
KEGG ortholog K24693
Symbol: mftD
EC: 1.4.3.26

[Functional classification]
  KEGG Orthology (KO) > Not Included in Pathway or Brite > Unclassified: metabolism > Enzymes with EC numbers
  Enzymes > 1. Oxidoreductases > 1.4  Acting on the CH-NH2 group of donors > 1.4.3  With oxygen as acceptor > 1.4.3.26  pre-mycofactocin synthase

[Genes in model organisms]
  Mycobacterium tuberculosis H37Rv: Rv0694

[Cross-references]
  COG: COG1304

[References]
  Ayikpoe RS and Latham JA. MftD Catalyzes the Formation of a Biologically Active Redox Center in the Biosynthesis of the Ribosomally Synthesized and Post-translationally Modified Redox Cofactor Mycofactocin. J Am Chem Soc 141:13582-13591 (2019) doi:10.1021/jacs.9b06102
